Type: protein
Organism: Homo sapiens

Curated causal relations that act on it:
MINK1 (Misshapen-like kinase 1) up-regulates the activity of [this protein] by phosphorylation at Thr370 (LSGNADDtLSRKLDD).
  Evidence (PMID 22037766; in vitro): We show that Mink1 phosphorylates Prickle on a conserved threonine residue and regulates its Rab5-dependent endosomal trafficking, a process required for the localized plasma membrane accumulation and function of Prickle.

Regulated entity: PRICKLE1
Identifier: Q96MT3
Protein name: Prickle-like protein 1